A KEGG ortholog group

## Pathways
* PI3K-Akt signaling pathway (map04151)
* Focal adhesion (map04510)
* ECM-receptor interaction (map04512)
* Integrin signaling (map04518)
* Cytoskeleton in muscle cells (map04820)
* Protein digestion and absorption (map04974)
* Human papillomavirus infection (map05165)

## Diseases
* Multiple epiphyseal dysplasia (H00476)
* Stickler syndrome (H02072)
* Intervertebral disc disease (H02539)

## Functional classification
* KEGG Orthology (KO) > Brite Hierarchies > Protein families: signaling and cellular processes > Proteoglycans
* Proteoglycans > Extracellular matrix (ECM) proteoglycans > Others

Name of this ortholog: collagen type IX alpha
KEGG ortholog K08131
Symbol: COL9A

## Genes in model organisms
* Homo sapiens (human): COL9A1, COL9A2, COL9A3
* Mus musculus (house mouse): Col9a1, Col9a2, Col9a3
* Rattus norvegicus (rat): Col9a1, Col9a3, Col9a2
* Danio rerio (zebrafish): col9a1a, col9a1c, col9a2, col9a1b, col9a3

## Cross-references
* GO: 0030020

## References
* Jakkula E et al. Mutations in the known genes are not the major cause of MED; distinctive phenotypic entities among patients with no identified mutations. Eur J Hum Genet 13:292-301 (2005) doi:10.1038/sj.ejhg.5201314
* Brewton RG et al. Molecular cloning of the alpha 3 chain of human type IX collagen: linkage of the gene COL9A3 to chromosome 20q13.3. Genomics 30:329-36 (1995) PMID:8586434
